Relations of Homo sapiens RPS20P22 in Comparative Toxicogenomics Database, through Pathway Commons

RPS20P22 is affected by 3,3',5,5'-tetrabromobisphenol A [PMID 33476716].